Erlin1 (MGI:MGI:2387613)
Organism: Mus musculus
Type: Gene Ontology causal activity model

Other statements:
- Erlin1 (part of protein-containing complex) [PMID 18468998]